SUFU: innate immunity interactions
Curated in InnateDB. Organism: Homo sapiens.

PEX26 interacts with SUFU (physical association). pull down, T cell, embryonic kidney cell line, PMID 16189514; affinity chromatography technology, PMID 16189514
RCN3 interacts with SUFU (physical association). pull down, T cell, embryonic kidney cell line, PMID 16189514; affinity chromatography technology, PMID 16189514
ZBTB46 interacts with SUFU (physical association). anti bait coimmunoprecipitation, epithelial cell, embryonic kidney cell line, PMID 26186194